Reaction: 1-Phosphatidyl-1D-myo-inositol 4-phosphate (homo sapiens, C16:0, C18:2) + H2O = Phosphatidylinositol (homo sapiens, C16:0, C18:2) + phosphate
Not balanced or not checked.

The same reaction in each source database:
- BiGG: Phosphate + Phosphatidylinositol (homo sapiens, C16:0, C18:2) = H2O H2O + 1-Phosphatidyl-1D-myo-inositol 4-phosphate (homo sapiens, C16:0, C18:2)

Names: Phosphatidylinositol-4-phosphate 4-phosphatase (C16:0,C18:2)

Source identifiers: BiGG PI4PP_16_0_18_2
MetaNetX MNXR102811
